Inositol 1,4,5-trisphosphate receptor type 1 (ITPR1, UniProt Q14643)

Organism: Homo sapiens
Copies in the complex: 4

Function:
Intracellular channel that mediates calcium release from the endoplasmic reticulum following stimulation by inositol 1,4,5- trisphosphate

Transport:
Calcium: Endoplasmic Reticulum => Cytoplasm; transporter in Endoplasmic Reticulum Membrane

Regulation:
Inositol 1,4,5-trisphosphate activates (+) Inositol 1,4,5-trisphosphate receptor type 1
Inositol 1,4,5-trisphosphate receptor type 1 activates (+) Calcium
Phosphatidylinositol 4,5-bisphosphate activates (+) Inositol 1,4,5-trisphosphate receptor type 1
Diacylglycerol activates (+) Inositol 1,4,5-trisphosphate receptor type 1